Pathway figure: Vancomycin-resistant lptD suppressors map to cdsA, the gene responsible for the conversion of phosphatidic acid to CDP-diacylglycerol
Paper: Accumulation of Phosphatidic Acid Increases Vancomycin Resistance in Escherichia coli. Holly A. Sutterlin, et al. J Bacteriol. 2014 Sep;196(18):3214-3220. PMC4135694, F1

Caption: Vancomycin-resistant lptD suppressors map to cdsA, the gene responsible for the conversion of phosphatidic acid to CDP-diacylglycerol. (A) The inner membrane CdsA protein is predicted to have seven transmembrane domains (). Vancomycin-resistant cdsA suppressors mapped mainly within these domains. Mutations V16G, L33P, Δ56–62, Y156D, and L236Q were isolated in an lptDV52E-I54E background. I203S was isolated in an lptDI54E background, and R263L was isolated in an lptDΔD57ΔK60 background. The mutations enclosed in circles, I203S (cdsA7) and R263L (cdsA9), are characterized further in this study. (B) Biosynthetic pathway for major phospholipids in Escherichia coli. Protein names are in boxes, and they are next to the arrow that signifies the step at which they act.
